Candidate Homo sapiens genes, from OCR of the figure and alias matching: MAL, CIT, FUOM

Caption: Glycolysis and the pentose phosphate pathway are fueled by glucose and generate biosynthetic intermediates, reducing equivalents, and ATP. Mitochondria are fueled by pyruvate, amino acids, and lipids, performing both anabolic and catabolic metabolism to generate energy. Serine, glycine, and folate-mediated one carbon metabolism are active in both cytosol and mitochondrial compartments. These pathways are connected orthogonally via cofactors and other disease- or tissue-specific pathways; as such, pathways beyond central carbon metabolism must be investigated in specific biological contexts.
Paper: Reverse engineering the cancer metabolic network using flux analysis to understand drivers of human disease. Mehmet G. Badur, et al. Metab Eng. ;45:95-108. PMC5927620, F4
Pathway figure: Metabolic pathways dysregulated in the context of disease
